Organism: Oleidesulfovibrio alaskensis (strain ATCC BAA-1058 / DSM 17464 / G20) (Desulfovibrio alaskensis)

Member: Glycerol-3-phosphate dehydrogenase [NAD(P)+], gene gpsA (Dde_3178), UniProt Q30WH4, EC 1.1.1.94
  dihydroxyacetone phosphate + NADH + H(+) => sn-glycerol 3-phosphate + NAD(+) [RHEA:11092]
  dihydroxyacetone phosphate + NADPH + H(+) => sn-glycerol 3-phosphate + NADP(+) [RHEA:11096]
  Location: Cytoplasm
  Function: Catalyzes the reduction of the glycolytic intermediate dihydroxyacetone phosphate (DHAP) to sn-glycerol 3-phosphate (G3P), the key precursor for phospholipid synthesis.
  Evidence for the pathway: by sequence model

Pathway: glycerophospholipid metabolism (membrane lipid metabolism) in Oleidesulfovibrio alaskensis (strain ATCC BAA-1058 / DSM 17464 / G20) (Desulfovibrio alaskensis).
